HLA-DQA2
Organism: Homo sapiens
Protein name: HLA class II histocompatibility antigen, DQ alpha 2 chain

Ligands in cell-cell communication lists:
- INS (Insulin): listed by NicheNet v1, Qiao 2014; predicted